P2rx7 (MGI:MGI:1339957)
GO-CAM causal activity model. Organism: Mus musculus.

Annotated activities:
- P2rx7 has ATP binding [mutant phenotype: PMID 12677010]
- P2rx7 has channel activity [mutant phenotype: PMID 18519738]
- P2rx7 has extracellularly ATP-gated monoatomic cation channel activity [mutant phenotype: PMID 15713258]
- P2rx7 has identical protein binding; input P2rx7; occurs in neuromuscular junction [physical interaction: PMID 15713258]
- P2rx7 has lipopolysaccharide binding [direct assay: PMID 11489964]
- P2rx7 acts causally upstream of or within skeletal system morphogenesis [mutant phenotype: PMID 18519738]
- P2rx7 acts causally upstream of or within response to ATP (occurs in osteoblast) [mutant phenotype: PMID 17135244]
- P2rx7 acts causally upstream of or within positive regulation of interleukin-1 beta production [mutant phenotype: PMID 11016935, PMID 15905573]
- P2rx7 acts causally upstream of or within positive regulation of bone mineralization [mutant phenotype: PMID 12677010]
- P2rx7 acts causally upstream of or within membrane protein ectodomain proteolysis (occurs in spleen; occurs in T cell) [mutant phenotype: PMID 17286969]
- P2rx7 acts causally upstream of or within response to ATP (occurs in lymphocyte) [mutant phenotype: PMID 12055263, PMID 18097031]
- P2rx7 acts causally upstream of or within pore complex assembly (occurs in spleen; occurs in T cell) [mutant phenotype: PMID 12370338]
- P2rx7 acts causally upstream of or within positive regulation of protein phosphorylation [mutant phenotype: PMID 17448897]
- P2rx7 acts causally upstream of or within response to ATP (occurs in peritoneal macrophage) [mutant phenotype: PMID 11016935]
- P2rx7 acts causally upstream of or within response to lipopolysaccharide [mutant phenotype: PMID 12055263]
- P2rx7 acts causally upstream of or within T cell proliferation (occurs in spleen; acts on population of T cell) [mutant phenotype: PMID 15914561]
- P2rx7 acts causally upstream of or within positive regulation of apoptotic process [mutant phenotype: PMID 16325464]
- P2rx7 acts causally upstream of or within response to lipopolysaccharide (occurs in macrophage) [direct assay: PMID 15240711]
- P2rx7 acts causally upstream of or within response to calcium ion (occurs in midbrain) [mutant phenotype: PMID 18082965]
- P2rx7 acts causally upstream of or within obsolete response to organic substance [mutant phenotype: PMID 16116196]
- P2rx7 acts causally upstream of or within positive regulation of prostaglandin secretion [mutant phenotype: PMID 16269410]
- P2rx7 acts causally upstream of or within response to calcium ion [direct assay: PMID 15240711]
- P2rx7 acts causally upstream of or within inflammatory response [mutant phenotype: PMID 16969386]
- P2rx7 acts causally upstream of or within response to ATP [mutant phenotype: PMID 17448897]
- P2rx7 acts causally upstream of or within response to ATP (occurs in T cell) [mutant phenotype: PMID 15937334]
- P2rx7 acts causally upstream of or within phospholipid translocation (occurs in lymphocyte) [direct assay: PMID 18097031]
- P2rx7 acts causally upstream of or within calcium ion transport (occurs in spleen; occurs in T cell) [mutant phenotype: PMID 12370338]
- P2rx7 acts causally upstream of or within release of sequestered calcium ion into cytosol (occurs in midbrain) [mutant phenotype: PMID 18082965]
- P2rx7 acts causally upstream of or within cell morphogenesis [mutant phenotype: PMID 12055263]
- P2rx7 acts causally upstream of or within programmed cell death (occurs in lymphocyte) [direct assay: PMID 18097031]
- P2rx7 acts causally upstream of or within positive regulation of cytokine production [mutant phenotype: PMID 18490713]
- P2rx7 acts causally upstream of or within response to ATP (occurs in submandibular gland) [mutant phenotype: PMID 16198349]
- P2rx7 acts causally upstream of or within mitochondrion organization (occurs in immature alpha-beta T cell) [direct assay: PMID 16325464]
- P2rx7 acts causally upstream of or within cell volume homeostasis (occurs in lymphocyte) [direct assay: PMID 18097031]
- P2rx7 acts causally upstream of or within response to ATP (occurs in immature alpha-beta T cell) [mutant phenotype: PMID 16325464]
- P2rx7 acts causally upstream of or within negative regulation of MAPK cascade [direct assay: PMID 11489964]
- P2rx7 acts causally upstream of or within pore complex assembly (occurs in T cell) [mutant phenotype: PMID 15937334]
- P2rx7 acts causally upstream of or within programmed cell death [direct assay: PMID 16116196]
- P2rx7 acts causally upstream of or within positive regulation of lymphocyte apoptotic process [mutant phenotype: PMID 16493071]
- P2rx7 acts causally upstream of or within obsolete cellular response to organic cyclic compound [direct assay: PMID 23479225]
- P2rx7 acts causally upstream of or within negative regulation of bone resorption [mutant phenotype: PMID 12677010]
- P2rx7 acts causally upstream of or within vesicle budding from membrane (occurs in astrocyte) [mutant phenotype: PMID 15905573]
- P2rx7 acts causally upstream of or within pore complex assembly (occurs in osteoblast) [mutant phenotype: PMID 16269410]
- P2rx7 acts causally upstream of or within response to calcium ion (occurs in granule cell; occurs in cerebellum) [mutant phenotype: PMID 15978588]
- P2rx7 acts causally upstream of or within response to ATP (occurs in spleen; occurs in T cell) [mutant phenotype: PMID 16116196]
- P2rx7 acts causally upstream of or within response to zinc ion (occurs in midbrain) [mutant phenotype: PMID 18082965]
- P2rx7 acts causally upstream of or within gene expression [mutant phenotype: PMID 18519738]
- P2rx7 acts causally upstream of or within ceramide biosynthetic process (occurs in immature alpha-beta T cell) [direct assay: PMID 16325464]
- P2rx7 acts causally upstream of or within response to xenobiotic stimulus (occurs in midbrain) [mutant phenotype: PMID 18082965]
- P2rx7 acts causally upstream of or within obsolete response to organic cyclic compound [direct assay: PMID 15240711]
- P2rx7 acts causally upstream of or within response to fluid shear stress [mutant phenotype: PMID 16269410]
- P2rx7 acts causally upstream of or within positive regulation of mitochondrial depolarization [mutant phenotype: PMID 16198349]
- P2rx7 acts causally upstream of or within positive regulation of MAPK cascade [mutant phenotype: PMID 15937334]
- P2rx7 acts causally upstream of or within response to bacterium [mutant phenotype: PMID 10395640]
- P2rx7 acts causally upstream of or within cellular response to dsRNA [mutant phenotype: PMID 24114535]
- P2rx7 acts causally upstream of or within positive regulation of glutamate secretion [mutant phenotype: PMID 17306762]
- P2rx7 acts causally upstream of or within response to ATP (occurs in midbrain) [mutant phenotype: PMID 18082965]
- P2rx7 acts causally upstream of or within defense response to Gram-positive bacterium [mutant phenotype: PMID 11544318]
- P2rx7 acts causally upstream of or within protein catabolic process [direct assay: PMID 11489964]
- P2rx7 acts causally upstream of or within positive regulation of ossification [mutant phenotype: PMID 16269410]
- P2rx7 acts causally upstream of or within T cell homeostasis (occurs in spleen; acts on population of T cell) [mutant phenotype: PMID 16116196]
- P2rx7 acts causally upstream of or within homeostasis of number of cells within a tissue (occurs in metanephros) [mutant phenotype: PMID 16969386]
- P2rx7 acts causally upstream of or within response to ATP (occurs in DN3 thymocyte) [mutant phenotype: PMID 14761980]
- P2rx7 acts causally upstream of or within response to electrical stimulus [mutant phenotype: PMID 15640761]
- P2rx7 acts causally upstream of or within phospholipid transfer to membrane (occurs in spleen; occurs in T cell) [mutant phenotype: PMID 12370338]
- P2rx7 acts causally upstream of or within NAD transport (occurs in astrocyte) [mutant phenotype: PMID 17803959]
- P2rx7 acts causally upstream of or within programmed cell death (occurs in spleen; occurs in T cell) [mutant phenotype: PMID 16116196]
- P2rx7 acts causally upstream of or within synaptic vesicle exocytosis [mutant phenotype: PMID 15713258]
- P2rx7 acts causally upstream of or within collagen metabolic process (occurs in metanephros) [mutant phenotype: PMID 16969386]
- P2rx7 acts causally upstream of or within reactive oxygen species metabolic process [mutant phenotype: PMID 17448897]
- P2rx7 acts causally upstream of or within protein processing (occurs in peritoneal macrophage) [mutant phenotype: PMID 11016935]
- P2rx7 acts causally upstream of or within positive regulation of gamma-aminobutyric acid secretion [mutant phenotype: PMID 15640761]
- P2rx7 acts causally upstream of or within positive regulation of apoptotic process (occurs in metanephros) [mutant phenotype: PMID 16969386]
- P2rx7 acts causally upstream of or within positive regulation of T cell mediated cytotoxicity [mutant phenotype: PMID 14761980]
- P2rx7 acts causally upstream of or within response to ATP (occurs in cerebellum; occurs in granule cell) [mutant phenotype: PMID 15978588]
- P2rx7 acts causally upstream of or within positive regulation of interleukin-6 production [mutant phenotype: PMID 11016935]
- P2rx7 acts causally upstream of or within monoatomic cation transport [mutant phenotype: PMID 12677010]
- P2rx7 acts causally upstream of or within positive regulation of interleukin-1 alpha production [mutant phenotype: PMID 18490713]
- P2rx7 acts causally upstream of or within positive regulation of catalytic activity [mutant phenotype: PMID 14761980]
- P2rx7 acts causally upstream of or within bleb assembly (occurs in osteoblast) [mutant phenotype: PMID 17135244]
- P2rx7 acts causally upstream of or within phagolysosome assembly (occurs in macrophage) [mutant phenotype: PMID 11544318]
- P2rx7 acts causally upstream of or within response to mechanical stimulus [mutant phenotype: PMID 16269410]
- P2rx7 acts causally upstream of or within response to ATP (occurs in macrophage) [mutant phenotype: PMID 11544318]
- P2rx7 acts causally upstream of or within positive regulation of MAP kinase activity (occurs in hippocampus; input Mapk14) [mutant phenotype: PMID 17306762]
- P2rx7 acts causally upstream of or within extrinsic apoptotic signaling pathway (occurs in spleen; occurs in T cell) [mutant phenotype: PMID 17286969]
- P2rx7 acts causally upstream of or within protein phosphorylation (occurs in hippocampus) [mutant phenotype: PMID 17306762]
- P2rx7 acts causally upstream of or within response to ATP (occurs in monocyte) [mutant phenotype: PMID 12055263]
- P2rx7 acts causally upstream of or within cellular response to stimulus (occurs in midbrain) [mutant phenotype: PMID 18082965]
- P2rx7 acts causally upstream of or within response to zinc ion (occurs in granule cell; occurs in cerebellum) [mutant phenotype: PMID 15978588]
- P2rx7 acts causally upstream of or within positive regulation of protein secretion [direct assay: PMID 15240711]
- P2rx7 acts causally upstream of or within plasma membrane organization (occurs in lymphocyte) [direct assay: PMID 18097031]
- P2rx7 acts causally upstream of or within programmed cell death (occurs in DN3 thymocyte) [mutant phenotype: PMID 14761980]
- P2rx7 has protein binding; input Gja1; occurs in peritoneal macrophage [physical interaction: PMID 15331634]
- P2rx7 has protein binding; input Gja1; occurs in macrophage [physical interaction: PMID 15331634]
- P2rx7 has signaling receptor activity [mutant phenotype: PMID 12677010]
Other statements:
- P2rx7 (located in cell-cell junction (part of macrophage)) [direct assay: PMID 15331634]
- P2rx7 (located in external side of plasma membrane (part of T cell)) [direct assay: PMID 17286969]
- P2rx7 (located in membrane) [direct assay: PMID 15713258]
- P2rx7 (located in neuromuscular junction (part of tibial nerve; part of motor neuron)) [direct assay: PMID 15713258]
- P2rx7 (located in neuronal cell body (part of ganglion)) [direct assay: PMID 15964665]
- P2rx7 (located in neuronal cell body (part of granule cell; part of cerebellum)) [direct assay: PMID 15978588]
- P2rx7 (located in plasma membrane (part of macrophage)) [direct assay: PMID 15331634]
- P2rx7 (located in plasma membrane (part of osteoclast)) [mutant phenotype: PMID 12677010]
- P2rx7 (located in plasma membrane) [sequence similarity: PMID 9849870]
- P2rx7 (located in synapse (part of midbrain)) [direct assay: PMID 18082965]
- response to ATP (occurs in spleen) [mutant phenotype: PMID 17286969]